Pentose phosphate pathway in Prosthecochloris aestuarii (strain DSM 271 / SK 413)

Class: Carbohydrate degradation

Sub-pathway: D-glyceraldehyde 3-phosphate and beta-D-fructose 6-phosphate from D-ribose 5-phosphate and D-xylulose 5-phosphate (non-oxidative stage)
Step 2 of 3: Transaldolase, gene tal (Paes_2230), UniProt B4S6D0, EC 2.2.1.2
  D-sedoheptulose 7-phosphate + D-glyceraldehyde 3-phosphate = D-erythrose 4-phosphate + beta-D-fructose 6-phosphate [RHEA:17053]
  Location: Cytoplasm
  Function: Transaldolase involved in the non-oxidative phase in the pentose phosphate pathway. Catalyzes the reversible conversion of sedoheptulose-7-phosphate and D-glyceraldehyde 3-phosphate into erythrose-4-phosphate and beta-D-fructose 6-phosphate. Transaldolase is important for the balance of metabolites in the pentose-phosphate pathway.
  Evidence for the pathway: by sequence model
